PPP4R2 (protein phosphatase 4, regulatory subunit 2)
Signalling relations curated in SPIKE. Organism: Homo sapiens.

Member of: PP4-(II) (complex); PP4-(III) (complex)
Interacts with: PPP4C (Y2H) [PMID 17145710, 17353931]